Caption: Metabolic pathways in the synthesis of omega-6 and omega-3 FAs. Omega-6 and omega-3 are shown with their common/scientific names, their abbreviations used in this study and their chemical structure (length of carbon chain: number of unsaturated bonds). Metabolic stages are labelled with E for elongation with two carbon atoms, β for beta oxidation or Δ-5 or Δ-6 indicating desaturation at positions 5 and 6 from the carboxyl terminus. The two isomers for docosapentaenoic and tetracosapentaenoic acids have been arbitrarily labelled as α or β for the omega-3 or omega-6 variants, respectively. There is an equivalent pathway for omega-9 FAs (not shown) starting with oleic acid (18:1) converting to mead acid (22:3) via Δ-6, elongation, Δ-5 and elongation stages.
Paper: Polyunsaturated fatty acid levels in blood during pregnancy, at birth and at 7 years: their associations with two common FADS2 polymorphisms. Colin D. Steer, et al. Hum Mol Genet. 2012 Apr 1;21(7):1504-1512. PMC3465695, Figure 1
Pathway figure: Metabolic pathways in the synthesis of omega-6 and omega-3 FAs
